Characterised fungal biosynthetic genes: 3-keto-dehydrosulphurenic acid (FunBGCs)

Organism: Antrodia cinnamomea

Genes, in cluster order
- AcCYP4 (XCT42534.1; 500 aa, +): cytochrome P450 monooxygenase AcCYP4

References: PMID 39617723